Compound: Magnesium dipropionate
KEGG compound C18384

Properties:
Formula: C6H10MgO4
Exact mass: 170.043
Mol weight: 170.4462

Classification:
Animal drugs in Japan > 96  Agents affecting metabolism > 969  Other agents affecting metabolism > 9696  Organic acid and preparations

Cross-references:
CAS: 557-27-7
PubChem: 124489058
ChEBI: 81721
